SynGO synapse annotation of Relb
GO-CAM causal activity model. Organism: Mus musculus.
Rationale: Biochemical fractionation of adult mouse forebrain shows an enrichment of RelB in the synaptosomal fraction but not in the PSD fraction. Antibody characterization is not shown/mentioned in the publication.. Experimental description: "immunoblot analysis of biochemical fractions from adult mouse forebrain probed with specific antibodies as indicated".

Annotated activities:
1. activity of Relb [cell fractionation, immunodetection assay, qualitative western immunoblotting: PMID 22514330]
   occurs in: synapse (part of forebrain) [PMID 22514330]

Gene products: Relb